Network of SSRIs (selective serotonin reuptake inhibitors)
Adverse outcome pathway 214, AOP-Wiki. Short name: Network of SSRIs

Events in order:
1. Key event: Inhibit, serotonin transporter activity [molecular level]
2. Key event: Decreased, serotonin transporter activity [molecular level]
3. Key event: Increase, cortisone [molecular level]
4. Key event: Decreased, extracellular sodium (Na+) [molecular level]
5. Key event: Decreased, extracellular chloride (Cl-) [molecular level]
6. Key event: Increased, extracellular serotonin [molecular level]
7. Key event: Increased, intracellular sodium (Na+) [molecular level]
8. Key event: Increased, intracellular chloride (Cl-) [molecular level]
9. Key event: Decreased, intracellular serotonin [molecular level]
10. Key event: Increase, Glucocorticoid receptor activation [molecular level]
11. Key event: Decreased, packaged serotonin [molecular level]
12. Key event: Reduced levels of BDNF [molecular level]
13. Key event: Decreased, synaptic release [molecular level]
14. Key event: Decreased, extracellular serotonin [molecular level]
15. Key event: Increased, 5-HT3 (5-hydroxytryptamine) [molecular level]
16. Key event: Inactivated, 5-HTR (serotonin receptors) [molecular level]
17. Key event: Activation, 5-HT2A (Serotonin 2A) [molecular level]
18. Key event: Brain-derived neurotrophic factor (BDNF) gene expression, reduced [molecular level]
19. Key event: Activate, PLC (Phospholipase C) [molecular level]
20. Key event: Decreased, neuroplasticity [molecular level]
21. Key event: Increase, inositol triphosphate [molecular level]
22. Key event: Increase, intracellular calcium [cellular level]
23. Key event: Activate, calmodulin [molecular level]
24. Key event: Increase, myosin light chain phosphorylation [molecular level]
25. Key event: Increase, vascular smooth muscle contraction [molecular level]
26. Adverse outcome: Increased, seizure [individual level]
27. Adverse outcome: Increased, agitation [molecular level]
28. Adverse outcome: Increased, depression [individual level]
29. Adverse outcome: Increase, hypertension [individual level]

Causal links:
- Decreased, serotonin transporter activity -> Increased, intracellular sodium (Na+) (adjacent)
- Decreased, serotonin transporter activity -> Increased, intracellular chloride (Cl-) (adjacent)
- Decreased, serotonin transporter activity -> Decreased, extracellular sodium (Na+) (adjacent)
- Decreased, serotonin transporter activity -> Decreased, extracellular chloride (Cl-) (adjacent)
- Decreased, serotonin transporter activity -> Increased, extracellular serotonin (adjacent)
- Decreased, serotonin transporter activity -> Decreased, intracellular serotonin (adjacent)
- Increase, cortisone -> Increase, Glucocorticoid receptor activation (adjacent)
- Decreased, intracellular serotonin -> Decreased, packaged serotonin (adjacent)
- Increase, Glucocorticoid receptor activation -> Reduced levels of BDNF (adjacent)
- Decreased, packaged serotonin -> Decreased, synaptic release (adjacent)
- Decreased, synaptic release -> Decreased, extracellular serotonin (adjacent)
- Decreased, extracellular serotonin -> Increased, 5-HT3 (5-hydroxytryptamine) (adjacent)
- Decreased, extracellular serotonin -> Inactivated, 5-HTR (serotonin receptors) (adjacent)
- Decreased, extracellular serotonin -> Activation, 5-HT2A (Serotonin 2A) (adjacent)
- Activation, 5-HT2A (Serotonin 2A) -> Activate, PLC (Phospholipase C) (adjacent)
- Increased, 5-HT3 (5-hydroxytryptamine) -> Increased, seizure (adjacent)
- Inactivated, 5-HTR (serotonin receptors) -> Brain-derived neurotrophic factor (BDNF) gene expression, reduced (adjacent)
- Activate, PLC (Phospholipase C) -> Increase, inositol triphosphate (adjacent)
- Brain-derived neurotrophic factor (BDNF) gene expression, reduced -> Decreased, neuroplasticity (adjacent)
- Increase, inositol triphosphate -> Increase, intracellular calcium (adjacent)
- Decreased, neuroplasticity -> Increased, agitation (adjacent)
- Decreased, neuroplasticity -> Increased, depression (adjacent)
- Increase, intracellular calcium -> Activate, calmodulin (adjacent)
- Activate, calmodulin -> Increase, myosin light chain phosphorylation (adjacent)
- Increase, myosin light chain phosphorylation -> Increase, vascular smooth muscle contraction (adjacent)
- Increase, vascular smooth muscle contraction -> Increase, hypertension (adjacent)

Prototypical stressors: SSRI (Selective serotonin reuptake inhibitor); Increase cortisone levels (induced by stress)

Regulatory relevance (Increased, depression):
The increase in depression is associated with high suicide rates and a significant socioeconomic impact.